MNXR174891: ATP phosphohydrolase (disaccharide-importing)

Reaction: H(+) (MNXM1) [side 1] + ADP (MNXM40333) [side 1] + tetraacyldisaccharide 4-phosphate (MNXM83739) [side 1] + phosphate (MNXM9) [side 1] = ATP (MNXM3) [side 1] + tetraacyldisaccharide 4-phosphate (MNXM83739) [side 2] + H2O (WATER) [side 1]
Mass and charge balanced. Transport between compartments.
EC numbers: 3.6.3.18 (Transferred entry: 7.5.2.2)

The same reaction in each source database:
- ModelSEED rxn18572 (ATP phosphohydrolase (disaccharide-importing); 3.6.3.18-RXN.ce.metaexp.CPD0-1280_CPD0-1280; oligosaccharide-transporting ATPase): H2O [inside] + ATP [inside] + tetraacyldisaccharide-4-phosphate [outside] = ADP [inside] + Phosphate [inside] + H+ [inside] + tetraacyldisaccharide-4-phosphate [inside]
